A KEGG ortholog group

Pathways:
Cellular senescence (map04218)

This ortholog is protein lin-37.
KEGG ortholog K21774
Symbol: LIN37

Genes in model organisms:
Homo sapiens (human): LIN37
Mus musculus (house mouse): Lin37
Drosophila melanogaster (fruit fly): mip40
Rattus norvegicus (rat): Lin37
Danio rerio (zebrafish): lin37

References:
Litovchick L et al. Evolutionarily conserved multisubunit RBL2/p130 and E2F4 protein complex represses human cell cycle-dependent genes in quiescence. Mol Cell 26:539-51 (2007) doi:10.1016/j.molcel.2007.04.015
